Drug group: Melphalan flufenamide
KEGG drug group DG03115

[Members]
* D11865  Melphalan flufenamide (USAN/INN)
* D11870  Melphalan flufenamide hydrochloride (USAN)

[Comment]
* ATC code: L01AA10
